MNXR164283: reaction in the MetaNetX namespace

Reaction: a [cobalamin trafficking protein CblD] + cob(II)alamin-[corrinoid adenosyltranferase] = cob(II)alamin-[CblC-CblD complex]
Not balanced or not checked.
Compounds:
- a [cobalamin trafficking protein CblD] (MNXM1089712; metacycM:CblD), H4*, charge 0, SMILES [H][*]([H])([H])[H]
- cob(II)alamin-[corrinoid adenosyltranferase] (MNXM743829; metacycM:CPD-20904), C62H88CoN13O14P*, charge 0, SMILES [*].CC1=C(C)C=C2C(=C1)N=CN2[C@H]1O[C@H](CO)[C@@H](OP(=O)([O-])O[C@H](C)CNC(=O)CC[C@@]2(C)C3=C(C)C4=[N+]5C(=CC6=[N+]7C(=C(C)C8=[N+]9[C@@](C)([C@@H]([C@@H]2CC(N)=O)N3[Co-2]579)[C@@](C)(CC(N)=O)[C@@H]8CCC(N)=O)[C@@](C)(CC(N)=O)[C@@H]6CCC(N)=O)C(C)(C)[C@@H]4CCC(N)=O)[C@H]1O
- cob(II)alamin-[CblC-CblD complex] (MNXM743834; metacycM:CPD-20918), C62H88CoN13O14P*2, charge 0, SMILES [*].[*].CC1=C(C)C=C2C(=C1)N=CN2[C@H]1O[C@H](CO)[C@@H](OP(=O)([O-])O[C@H](C)CNC(=O)CC[C@@]2(C)C3=C(C)C4=[N+]5C(=CC6=[N+]7C(=C(C)C8=[N+]9[C@@](C)([C@@H]([C@@H]2CC(N)=O)N3[Co-2]579)[C@@](C)(CC(N)=O)[C@@H]8CCC(N)=O)[C@@](C)(CC(N)=O)[C@@H]6CCC(N)=O)C(C)(C)[C@@H]4CCC(N)=O)[C@H]1O

The same reaction in each source database:
- MetaCyc RXN-19348: cob(II)alamin-[cyanocobalamin reductase CblC] + a [cobalamin trafficking protein CblD] => cob(II)alamin-[CblC-CblD complex]
